# Long-chain-fatty-acid--CoA ligase 4 (gene ACSL4, UniProt O60488, HMDBP00570, locus Xq22.3-q23); also called LACS 4, Long-chain acyl-CoA synthetase 4

Organism: Homo sapiens
EC: 6.2.1.3, 6.2.1.15
Location: Endoplasmic reticulum membrane; Microsome membrane; Mitochondrion outer membrane; Single-pass type III membrane protein; Single-pass type III membrane protein; Single-pass type III membrane protein; Single-pass type III membrane protein; Peroxisome membrane
General function: Involved in catalytic activity
Specific function: Activation of long-chain fatty acids for both synthesis of cellular lipids, and degradation via beta-oxidation. Preferentially uses arachidonate and eicosapentaenoate as substrates.
Domains: AMP-binding (PF00501)

## Reactions
reaction R01280 (experimental data)

## Pathways
Adipocytokine signaling pathway (map04920); fatty acid metabolism; Peroxisome (map04146); PPAR signaling pathway (map03320)

## Associated metabolites
Magnesium; Adenosine monophosphate; Palmitic acid; Pyrophosphate; Adenosine triphosphate; Palmityl-CoA; Coenzyme A; Phosphate; Heptadecanoyl CoA; Stearoyl-CoA; Eicosanoyl-CoA; Acetyl-CoA; Propionyl-CoA; Butyryl-CoA; Pentanoyl-CoA; Heptanoyl-CoA; Octanoyl-CoA; Nonanoyl-CoA; Decanoyl-CoA (n-C10:0CoA); Undecanoyl-CoA; Lauroyl-CoA; Tetracosanoyl-CoA; Crotonoyl-CoA; Glutaconyl-CoA; trans-2-Hexenoyl-CoA; (2E)-Octenoyl-CoA; (2E)-Decenoyl-CoA; (2E)-Tetradecenoyl-CoA; 3Z-dodecenoyl-CoA; (2E)-Dodecenoyl-CoA; Isobutyryl-CoA; 2-Methylhexanoyl-CoA; Isovaleryl-CoA; Pristanoyl-CoA; 2-Methylbutyryl-CoA; Acrylyl-CoA; (2E)-Hexadecenoyl-CoA; trans-Octadec-2-enoyl-CoA; Hexanoyl-CoA; Eicosapentaenoic acid (PMID 12784866, 15108178)

## Gene Ontology
Biological process: response to nutrient; long-chain fatty-acyl-CoA biosynthetic process; triglyceride biosynthetic process; lipid biosynthetic process; dendritic spine development; embryonic process involved in female pregnancy; negative regulation of prostaglandin secretion; positive regulation of cell growth; response to interleukin-15
Cellular component: integral to membrane; endoplasmic reticulum membrane; lipid particle; peroxisomal membrane; mitochondrial outer membrane; neuronal cell body
Function: catalytic activity
Molecular function: ATP binding; long-chain fatty acid-CoA ligase activity; very long-chain fatty acid-CoA ligase activity; arachidonate-CoA ligase activity
Process: metabolic process

## References
PMID 15489334, PMID 19608861, PMID 16959974, PMID 9598324, PMID 9480748, PMID 11889465